Proposed overview of the vascular immunopathology of sickle cell disease (SCD)
Ischemia-Reperfusion Injury in Sickle Cell Disease. Junaid Ansari, et al. Am J Pathol. 2019 Apr;189(4):706-718. PMC6446225, F1

Proposed overview of the vascular immunopathology of sickle cell disease (SCD). The A6T mutation in the β-globin gene causes a G6V mutation in the globin polypeptide, leading to the deoxygenated hemoglobin S (HbS) variant. When red blood cells (RBCs) are deoxygenated, HbS polymerizes and the cells take on a sickle phenotype and express adhesion molecules, such as CD36, which mediate attachment with the endothelium. Hemolysis of the sickled cells produces heme microparticles and arginase into the plasma and scavenge nitric oxide and stimulates the release of adhesion molecules, such as intracellular adhesion molecule, vascular cellular adhesion molecule, P-selectin, and E-selectin. Tissue resident macrophages and dendritic cells secrete interleukin (IL)-23, causing T cells to release IL-17A, which stimulates the secretion of granulocyte colony-stimulating factor (G-CSF) to activate neutrophil production. The process of neutrophil maturation is under the control of mainly two transcription factors (PU.1 and CCAAT). Neutrophils adhere and roll along the endothelium through selectin and integrin interactions in the direction of blood flow and are activated by chemokines along the endothelial layer. DAMPs (eg, ATP, high mobility group 1) trigger Toll-like receptor (TLR)-4 and induce an inflammatory response with the secretion of cytokines and chemokines. They also send activation signals to neutrophils and modulate their phenotype (aged neutrophils) that promote sickle cell vaso-occlusion. Activated platelets cause neutrophils to release chromatin and granule proteins to form neutrophil extracellular traps (NETs) and capture sickle RBCs (sRBCs). After activation from glycolipids derived from the tissue damage, invariant natural killer T (iNKT) cells cause further neutrophil recruitment and inflammation through production of interferon-γ and CXCR3 chemokines. sRBCs have phosphatidylserine externalization and express β2-adrenergic receptors, which activate their procoagulant nature and adhesion properties, respectively. The subsequent responses consist of continuous accumulation of leukocytes, platelets, and RBCs with the activation of the coagulation cascade. These interactions may be mediated by the production of various proinflammatory and prothrombotic mediators, such as cathepsin G, neutrophil elastase, NETs, histones (citH3), and coagulant factors (FV and FX). Neutrophil elastase can co-localize with tissue factor pathway inhibitor (TFPI) on NETs and facilitates TFPI degradation, resulting in an activated coagulation system. The presence of citH3 on NETs is known to induce platelet aggregation via involvement of TLR2 and TLR4. Cathepsin G can activate protease activated receptor (PAR)-4, resulting in further platelet activation. As more blood cells become further incorporated and recruited into growing thrombi, fibrin scaffolds are formed. Under homeostatic conditions, neutrophils generally produce annexin A1 (AnxA1), which counteracts proinflammatory responses and enables resolution. However, in SCD, AnxA1 levels are low. Dotted lines separate the different phases of SCD vascular immunopathology.

Text mining of the figure suggests these Homo sapiens genes: CD36, TFPI, ANXA1, TLR2, FPR1, FPR2, TLR4
